Type: protein family
Organism: Homo sapiens

Targets:
[this protein family] up-regulates Apoptosis (phenotype) (indirect). PMID 14976264
[this protein family] up-regulates Cell_death (phenotype) (indirect). PMID 14976264
[this protein family] up-regulates Metabolism (phenotype) (indirect). PMID 18391974
[this protein family] up-regulates Muscle_atrophy (phenotype) (indirect). PMID 15109499
[this protein family] down-regulates Adipogenesis (phenotype) (indirect). PMID 18423396
[this protein family] down-regulates PPARGC1A (indirect). PMID 20577053, PMID 16308421
[this protein family] down-regulates Proliferation (phenotype) (indirect). PMID 14976264
[this protein family] increases the expression of BCL2L11 by transcriptional regulation (indirect). PMID 12913110
[this protein family] up-regulates the quantity of CDKN1B by transcriptional regulation. PMID 10783894
[this protein family] increases the expression of CDKN2B by transcriptional regulation (indirect). PMID 17873901
[this protein family] increases the expression of CDKN2D by transcriptional regulation (indirect). PMID 17873901
[this protein family] increases the expression of CITED2 by transcriptional regulation (indirect). PMID 18158893
[this protein family] increases the expression of FASLG by transcriptional regulation (indirect). PMID 10102273
[this protein family] increases the expression of FBXO32 by transcriptional regulation. PMID 18612045, PMID 15109499, PMID 21798082
[this protein family] increases the expression of G6P (protein family) by transcriptional regulation (indirect). PMID 16308421
[this protein family] increases the expression of G6PC1 by transcriptional regulation (indirect). PMID 18805788, PMID 16308421, PMID 22521266, PMID 20577053
[this protein family] increases the expression of IDH1 by transcriptional regulation. PMID 25648147
[this protein family] increases the expression of IGFBP1 by transcriptional regulation (indirect). PMID 10358076
[this protein family] increases the expression of MYOD1 by transcriptional regulation (indirect). PMID 18854138
[this protein family] increases the expression of PCK1 by transcriptional regulation. PMID 22521266
[this protein family] up-regulates the quantity of RBL2 by transcriptional regulation. PMID 11884591
[this protein family] increases the expression of TRIM63 by transcriptional regulation (indirect). PMID 18612045, PMID 21798082
[this protein family] up-regulates the activity of TRIM63 by transcriptional regulation (indirect). PMC3619734
[this protein family] represses the expression of GK by transcriptional regulation (indirect). PMID 18805788
[this protein family] down-regulates the quantity of NOTCH (protein family) by transcriptional regulation (indirect). PMID 24749067
[this protein family] down-regulates the quantity of NOTCH1 by transcriptional regulation (indirect). PMID 24749067
[this protein family] down-regulates the quantity of NOTCH3 by transcriptional regulation (indirect). PMID 24749067
[this protein family] represses the expression of PPARG by transcriptional regulation (indirect). PMID 16670091

Regulator: FOXO
Identifier: SIGNOR-PF27
Members: FOXO6, FOXO3, FOXO4, FOXO1